hsa-miR-6802-3p
Homo sapiens, miRTarBase

Content: experimentally tested microRNA to target interactions; genes are those of the organism named

Weak evidence from HITS-CLIP, PMID 19536157 (10):
CCNQ CLIC5 FSCN1 IGF2 MFSD12 PIGO SRF TIGIT TRAF7 YTHDF3

Weak evidence from HITS-CLIP, PMID 23313552 (2):
FAAP24, KDELR1

Weak evidence from HITS-CLIP, PMID 23824327 (29):
MAVS, GJB1, RBM33, GSR, RNF19B, GAPVD1, FAM199X, VHL, CCS, MRPL51, PIP4P2, FAHD1, ZNF785, ZNF445, PHF20, SLAMF1, MFSD6, SELENON, RAP2A, HYCC2, JMY, OLA1, COX19, CXCR2, GUCA1B,
C6orf89, FOXJ3, RND2, API5

Weak evidence from HITS-CLIP, PMID 27418678 (2):
CALCOCO2, SP2

Weak evidence from PAR-CLIP, PMID 20371350 (4):
MTRNR2L11, MTRNR2L3, LIMA1, LY6K

Weak evidence from PAR-CLIP, PMID 21572407 (2):
- GIGYF1 (GRB10 interacting GYF protein 1)
- SAMD8 (sterile alpha motif domain containing 8)

Weak evidence from PAR-CLIP, PMID 22012620 (13):
LINC02875, CCDC81, BARD1, SRARP, FOXH1, KLF2, KCNJ12, CABLES1, P2RY2, GABRB3, MTRNR2L7, SLC5A2, SEC61A2

Weak evidence from PAR-CLIP, PMID 22291592 (1):
ATG7

Weak evidence from PAR-CLIP, PMID 23446348 (1):
- OBI1 (ORC ubiquitin ligase 1)

Weak evidence from PAR-CLIP, PMID 23592263 (2):
PPIC, HMGA1

Weak evidence from PAR-CLIP, PMID 26701625 (1):
GUK1

Weak evidence from PAR-CLIP, PMID 27292025 (5):
- BMPR1A (bone morphogenetic protein receptor type 1A)
- DUSP2 (dual specificity phosphatase 2)
- MLXIP (MLX interacting protein)
- PHB2 (prohibitin 2)
- ZNF18 (zinc finger protein 18)
